BI-2545
Type: synthetic organic

Targets:
- autotaxin [Enpp2] (inhibitor, inhibition, selective; pIC50 8.5; rat; PMID 29259743)
- autotaxin [ENPP2] (inhibitor, inhibition, selective; pIC50 8.7; human; PMID 29259743)